# F;Mis;T
Organism: Homo sapiens
Source: CancerGeneCensus, mutation type

Members (3):
1. IRS4, QKI, TBL1XR1